Pathway figure: Germinal-centre-independent T cell help in extrafollicular B cell responses
Paper: Germinal-centre and extrafollicular B cell pathways in systemic lupus erythematosus. Danni Yi-Dan Zhu, et al. Nat Rev Rheumatol. 2026 May;22(5). PMC13217407, F4
Text mining of the figure suggests these Homo sapiens genes: IFNG, CD4, C3, PDC, CD19, CD27, CD38, MAF, CXCL13, ZEB2, CD84, IRF4, BCL6, PAX5

Caption: Multiple helper T cell subsets and co-stimulatory pathways could coordinate to drive extrafollicular autoreactive B cell responses. a, Extrafollicular T cell help contributes to the activation and differentiation of systemic lupus erythematosus (SLE)-associated B cells. Top: plasmacytoid dendritic cells (pDCs) are activated by neutrophil-derived oxidized mitochondrial DNA (mtDNA), and to a lesser extent, CpGA, leading to the induction of T helper 10 cells (TH10 cells) (PD1hiCXCR3+CXCR5−CD4+). These inducible T cell co-stimulator ligand (ICOSL)-dependent TH10 cells produce succinate, IL-10 and IFNγ and promote IgD−CD27+ B cell and CD27+CD38+ plasmablast differentiation in vitro149. Middle: MAF-dependent T peripheral helper cells (TPH cells) (PD1hiCXCR5−CD4+) produce IL-21 and CXCL13, drive plasmablast differentiation from CD27+IgD− memory cells in vitro, and correlate with CD11c+ B cell responses in patients with SLE146,147.Bottom: age-associated T helper cell (THA cell) (CXCR3midCXCR5−CD4+) development is driven by T-bet and ZEB2; these cells secrete IL-21 and CXCL13, and also express CD84 to facilitate T cell–B cell interactions76. b, Cognate and bystander signals shape extrafollicular differentiation of autoreactive B cells. Naive autoreactive B cells commit to extrafollicular differentiation pathways via cognate CD4+ T helper cell (TH cell) interactions, indirect T cell help (through IL-21, succinate, IL-10 and IFNγ) and B cell-intrinsic TLR signalling and CD21 engagement. BLIMP1, IRF4, ZEB2 and T-bet are key transcription factors driving extrafollicular B cell responses and a DN2-like phenotype, whereas BCL6 and PAX5 activities are suppressed. Blocking the interaction between C3d or iC3b and CD21 with an anti-human CD21 antibody disrupts complement-mediated co-stimulation and thereby interferes with B cell activation. ABCs, age-associated B cells; ASCs, antibody-secreting cells; RNP, ribonucleoprotein
